MIR133B (microRNA 133b)
Signalling relations curated in SPIKE. Organism: Homo sapiens.

Member of: mir-133 (family)
Downstream: MIR133B inhibits (-) KLF15. Real-Time RT-PCR [Horie 2009, PMID 19720047]
Downstream: MIR133B activates (+) PITX3 by transcription regulation [Kim 2007, PMID 17761882]
Downstream: MIR133B inhibits (-) PTBP2. Western blot [Boutz 2007, PMID 17210790]
Downstream: MIR133B inhibits (-) PITX3. Western blot [Kim 2007, PMID 17761882]